Ever Expanding Role of HIF in Tumour and Stromal Biology
The Ever Expanding Role of HIF in Tumour and Stromal Biology. Edward L. LaGory, et al. Nat Cell Biol. ;18(4):356-365. PMC4898054, F2a

A). In T cells, antigen-dependent activation of the T cell Receptor (TCR) signals through the PI3K pathway to stimulate increased translation of HIF-α mRNA. Additionally, inflammatory cytokines signal through the JAK/STAT3 pathway to increase transcription of HIF-α mRNA. These pathways are essential for induction of HIF-signaling in hypoxia and during T cell activation. In myeloid cells, toll-like receptor (TLR) signaling increases NF-κB-dependent transcription of HIF-α mRNA in response to a variety of stimuli including bacterial infection leading to increased HIF-signaling.B). The hydroxylation reaction catalyzed by PHDs utilizes α-ketoglutarate as a co-substrate, producing succinate in the process. Loss of function mutations to succinate dehydrogenase (SDH) and fumarate hydratase (FH) result in accumulation of succinate, which inhibits PHD activity and stabilizes HIF-α in normoxia. The enzymes labelled in red (SDH, FH, and IDH) are frequently mutated in a variety of malignancies resulting in inhibition of PHD activity and stabilization of HIF-α subunits. Increased concentrations of lactate and pyruvate have also been demonstrated to promote stabilization of HIF-α, but the mechanism by which this stabilization occurs remains unclear.

Candidate Homo sapiens genes, from OCR of the figure and alias matching: TRD, EPAS1, TLR9, AKT1, AKT2, JAK3, IL4, AKT3, TLR7, TLR8, TRB, NFKB1, TYK2, JAK2, MTOR, TLR4, TLR1, IRF6, TLR3, PIK3R3, IL6, TLR2, TRA, TLR6, CHUK, IKBKB, TRG, HIF3A, PIK3CD, PIK3R4, HIF1A, TLR10, PIK3R5, PIK3CB, JAK1, PIK3R6, PIK3CG, PIK3CA, IKBKG, TLR5
